disintegrin and metalloproteinase domain-containing protein 20
KEGG ortholog K08609
Symbol: ADAM20
EC: 3.4.24.-

## Functional classification
- KEGG Orthology (KO) > Brite Hierarchies > Protein families: metabolism > Peptidases and inhibitors
- Peptidases and inhibitors > Metallo peptidases > Family M12: astacin/adamalysin family

## Genes in model organisms
- Homo sapiens (human): ADAM20

## References
- Klein T and Bischoff R. Active metalloproteases of the A Disintegrin and Metalloprotease (ADAM) family: biological function and structure. J Proteome Res 10:17-33 (2011) doi:10.1021/pr100556z
- Hooft van Huijsduijnen R. ADAM 20 and 21; two novel human testis-specific membrane metalloproteases with similarity to fertilin-alpha. Gene 206:273-82 (1998) PMID:9469942
